RPP14 (Homo sapiens): relations recorded in Comparative Toxicogenomics Database
This database curates links between chemicals and genes. Its gene-to-gene pairs are inferred by rule, often only because both genes are linked to the same chemical, so the cited papers may not show a direct effect.

RPP14 has its state changed by OGA.
RPP14 is affected by 2-palmitoylglycerol [PMID 37199045]; Resveratrol [PMID 23557933]; alpha phellandrene [PMID 25075043]; aristolochic acid A [PMID 33212167]; benzo[a]pyrene [PMID 27901495]; cadmium atom [PMID 35301059]; copper(II) sulfate [PMID 19549813]; cyclosporin A [PMID 25562108]; dicrotophos [PMID 28302478]; enzyme inhibitor [PMID 23301498]; glycidyl methacrylate [PMID 36641056]; ozone [PMID 35430440]; valproic acid [PMID 25979313].